Ornithine decarboxylase (gene ODC1, UniProt P11926, HMDBP01034, locus 2p25); also called ODC

Organism: Homo sapiens
Type: enzyme
EC: 4.1.1.17
General function: Involved in catalytic activity
Domains: Orn_Arg_deC_N (PF02784), Orn_DAP_Arg_deC (PF00278)

Reactions
Ornithine = Putrescine + CO(2) (experimental data)
reaction R00670 (experimental data)

Associated metabolites
Ornithine; Putrescine (PMID 17139284, 17016423, 10592235); Pyridoxal 5'-phosphate; 1,3-Diaminopropane; Carbon dioxide; Spermine (PMID 10698696, 10712236, 11160858, 11408092, 11413269, 21140446); Spermidine; Norspermidine; N1-Acetylspermine

Pathways
Arginine and proline metabolism (map00330); Glutathione metabolism (map00480); putrescine biosynthesis via L-ornithine pathway; Spermidine and Spermine Biosynthesis (SMP00445)

Gene Ontology
Biological process: kidney development; polyamine biosynthetic process; regulation of cellular amino acid metabolic process; putrescine biosynthetic process from ornithine; response to virus; positive regulation of cell proliferation; small molecule metabolic process
Cellular component: cytosol
Function: catalytic activity
Molecular function: ornithine decarboxylase activity
Process: cellular biogenic amine metabolic process; metabolic process; cellular metabolic process; cellular amino acid and derivative metabolic process; polyamine biosynthetic process; polyamine metabolic process; cellular amino acid derivative metabolic process

References
PMID 15489334, PMID 3595418, PMID 2693021, PMID 2587220, PMID 2227439, PMID 2318872, PMID 1598217, PMID 8519686, PMID 2317811, PMID 3308908, PMID 10462479, PMID 11461922, PMID 16548883, PMID 10623504